microRNA: hsa-miR-6765-3p
Species: Mus musculus
Database: miRTarBase
Content: experimentally tested microRNA to target interactions; genes are those of the organism named

Weak evidence from HITS-CLIP聽, PMID 24038734 (5):
- Vma22 (vacuolar ATPase assembly factor VMA22)
- Vsig2 (V-set and immunoglobulin domain containing 2)
- Mill2 (MHC I like leukocyte 2)
- Socs6 (suppressor of cytokine signaling 6)
- Acbd7 (acyl-Coenzyme A binding domain containing 7)
